Curated chemical-gene interactions, Comparative Toxicogenomics Database
Organism: Homo sapiens

Interactions in context:
- SLC3A2 protein affects the import of the compound (PMID 28786956)
- SLC7A8 protein affects the import of the compound (PMID 28786956)

Effects on cell and tissue processes:
- [Malathion results in increased alpha-amino acid metabolic process] which results in decreased abundance of the compound, in Hep G2 Cells (PMID 30673264)
- [[Cadmium Chloride results in increased abundance of Cadmium] which affects amino acid metabolic process] which results in decreased abundance of the compound, in Adipocytes, Cells, Cultured (PMID 35301059)
- [[Melatonin co-treated with ortho-topolin riboside] affects amino acid metabolic process] which results in decreased abundance of the compound, in Lung, Cell Line, Tumor (PMID 38325522)
- [Methotrexate affects amino acid metabolic process] which results in increased abundance of the compound, in Lymphocytes, Cell Line, Tumor (PMID 36531023)
- [ortho-topolin riboside affects amino acid metabolic process] which results in decreased abundance of the compound, in Lung, Cell Line, Tumor (PMID 38325522)
- [Probenecid analog affects import into cell] which results in decreased import of the compound, in MCF-7 Cells (PMID 38101600)
- [Probenecid analog affects import into cell] which results in decreased import of the compound, in MDA-MB-231 Cells (PMID 38101600)
- [4'-methoxy-1-naphthylfenoterol affects leucine metabolic process] which results in increased abundance of the compound, in Pancreas, Cell Line, Tumor (PMID 28741686)
- [[Plasticizers co-treated with Cosmetics co-treated with Flame Retardants co-treated with perfluorooctanoic acid co-treated with Phytoestrogens] affects leucine metabolic process] which affects the abundance of the compound, in MCF-7 Cells (PMID 33325755)
- [Propofol affects leucine metabolic process] which results in increased abundance of the compound, in Ovary, Cell Line, Tumor (PMID 36207479)
- [Sevoflurane affects leucine metabolic process] which results in increased abundance of the compound, in Ovary, Cell Line, Tumor (PMID 36207479)
- the compound results in increased negative regulation of toxin transport, in MCF-7 Cells (PMID 28174119)
- [the compound results in increased negative regulation of toxin transport] which results in decreased import of beta-N-methylamino-L-alanine, in MCF-7 Cells (PMID 28174119)

Compound: Leucine (MeSH D007930)
